Reaction: NADH + H(+) + 2,5-didehydro-D-gluconate = 2-dehydro-L-idonate + NAD(+)
Mass and charge balanced.
Compounds:
- NADH (MNXM10; chebi:57945), C21H27N7O14P2, charge -2, SMILES NC(=O)C1=CN([C@@H]2O[C@H](COP(=O)([O-])OP(=O)([O-])OC[C@H]3O[C@@H](N4C=NC5=C4N=CN=C5N)[C@H](O)[C@@H]3O)[C@@H](O)[C@H]2O)C=CC1
- H(+) (MNXM1; mnx:PROTON), H, charge 1, SMILES [H+]
- 2,5-didehydro-D-gluconate (MNXM936; chebi:11449), C6H7O7, charge -1, SMILES O=C([O-])C(=O)[C@@H](O)[C@H](O)C(=O)CO
- 2-dehydro-L-idonate (MNXM2177; chebi:36602), C6H9O7, charge -1, SMILES O=C([O-])C(=O)[C@@H](O)[C@H](O)[C@@H](O)CO
- NAD(+) (MNXM8; chebi:57540), C21H26N7O14P2, charge -1, SMILES NC(=O)C1=CC=C[N+]([C@@H]2O[C@H](COP(=O)([O-])OP(=O)([O-])OC[C@H]3O[C@@H](N4C=NC5=C4N=CN=C5N)[C@H](O)[C@@H]3O)[C@@H](O)[C@H]2O)=C1

The same reaction in each source database:
- ModelSEED: NADH + H+ + 2,5-diketo-D-gluconate = NAD + L-Sorbosonate

Names: RXN-12105.c.metaexp.NAD_NADH
EC numbers: 1.1.1.-
Source identifiers: ModelSEED rxn37103
MetaNetX MNXR182188
